MNXR112730: reaction in the MetaNetX namespace

Reaction: UDP + G13054 = UDP-D-galactose + G13053
Not balanced or not checked.
EC numbers: 2.4.1.-

The same reaction in each source database:
- KEGG R09299: UDP-D-galactose + G13053 <=> UDP + G13054
